Emerging role of autophagy in colorectal cancer: Progress and prospects for clinical intervention
Emerging role of autophagy in colorectal cancer: Progress and prospects for clinical intervention. Tian-Fei Ma, et al. World J Gastrointest Oncol. 2023 Jun 15;15(6):979-987. PMC10302997, F1

Autophagy-related gene signaling pathway schematic. Autophagy can be mainly divided into five stages according to its development process: induction, autophagosome nucleation, autophagosome formation, lysosome fusion, and degradation. As shown in the diagram, the entire process is strictly regulated by over 36 autophagy-related genes and their corresponding proteins. The mammalian target of rapamycin is a key factor in autophagy. Mature autophagosomes can merge with lysosomes to form autolysosomes, which selectively remove proteins and damaged organelles through autophagy and participate in autophagic body formation. mTOR: Mammalian target of rapamycin.

Possible Homo sapiens genes, matched automatically to the figure's text: UVRAG, ATG12, PI3, ATG7, ATG5, ATG13, ATG10, MTOR, ULK1, ATG16L1, ATG3
